Relations of Homo sapiens MAPRE1 in PhosphoSitePlus, through Pathway Commons

MAPRE1 has its phosphorylation controlled by GSK3B [PMID 17287340, 21983960, 22547687, 23186163, 23749302, 24930764 and 4 more]; MAP3K5 [PMID 27251275, 27721984, 28039481, 29228685]; SRC [PMID 27698945, 31505167, 32469452].